Pathway figure: MiRNA Expression by Dietary Polyphenols in apoE Deficient Mice: A New Mechanism of the Action of Polyphenols
Paper: Modulation of miRNA Expression by Dietary Polyphenols in apoE Deficient Mice: A New Mechanism of the Action of Polyphenols. Dragan Milenkovic, et al. PLoS One. 2012;7(1):e29837. PMC3254631, F5
Text mining of the figure suggests these Homo sapiens genes: EGF, LBP, FN1, CD14, GNG2, FGD1, GIT1, CRK, PXN, APC

Caption: Differentially expressed genes are identified in red; potential target genes of commonly regulated miRNA represented in red and genes that are identified as differentially expressed and which are potential targets of the 5 miRNA are presented by degradation from red to green.
